ADRB2 (adrenoceptor beta 2)
Homo sapiens, CollecTRI2

Regulator class: candidate transcription cofactor
Content: signed links from curated resources and from text mining of abstracts (ExTRI2); counts in brackets are statements of an increase or a decrease

Activated targets (194):
- ACAN: ExTRI2; PMID 36188601
- ADA: ExTRI2; PMID 35852683
- ADAM10 (ADAM metallopeptidase domain 10): ExTRI2; PMID 24140643
- ADRB3: ExTRI2; PMID 11949887, 2570461
- AGT: ExTRI2 (3 up, 0 down); PMID 7843740, 19887504, 2848203, 3024031
- AKR1B1: ExTRI2 (2 up, 0 down); PMID 30306507
- AKT1: ExTRI2 (6 up, 2 down); PMID 11171998, 22652602, 19837877, 28684080, 18719028, 27194135, 10799529, 36751418 and 2 more
- APP: ExTRI2 (5 up, 0 down); PMID 32238715, 17115048, 20059989, 37964627, 23202293
- AR: ExTRI2; PMID 18454446
- ARID5A: ExTRI2; PMID 32302067
- ATG5: ExTRI2; PMID 36208707
- ATG7: ExTRI2; PMID 36208707
- ATP2A2: ExTRI2; PMID 31821703
- AVPR1A: ExTRI2; PMID 27589993
- BCL2 (BCL2 apoptosis regulator): ExTRI2 (2 up, 1 down); PMID 25517116, 10338295, 16983203, 30008820
- BCL2L11: ExTRI2; PMID 30932177
- BDNF: ExTRI2; PMID 30496734
- BSG: ExTRI2; PMID 33178600
- CACNA1A: ExTRI2; PMID 31821703
- CACNA1C: ExTRI2 (2 up, 0 down); PMID 31561738, 27103070, 28119465, 30249603, 33558236, 30714156
- CACNA1G: ExTRI2; PMID 31821703
- CALCA: ExTRI2 (3 up, 0 down); PMID 37502964, 16648270, 11325796
- CAMK2G: ExTRI2 (4 up, 1 down); PMID 24169689, 23963842, 28487342, 19883653
- CAMP: ExTRI2 (2 up, 0 down); PMID 24978189, 30030465
- CASP3: ExTRI2; PMID 33280472, 35970316
- CAT: ExTRI2 (2 up, 0 down); PMID 35852683
- CAV1: ExTRI2; PMID 11162560, 15626685
- CCL2: ExTRI2; PMID 19129402
- CCL4: ExTRI2; PMID 16335946
- CCN2: ExTRI2; PMID 29107793
- CCND1: ExTRI2 (2 up, 0 down); PMID 32894788, 23243208
- CCNL2: ExTRI2; PMID 31466709
- CCR2: ExTRI2 (4 up, 0 down); PMID 27956622, 25299192
- CD14 (CD14 molecule): ExTRI2 (2 up, 3 down); PMID 15458278, 15955567, 7686438
- CD44: ExTRI2; PMID 26253173
- CD86 (CD86 molecule): ExTRI2 (3 up, 1 down); PMID 12055247, 14742996, 10878340
- CDC42: ExTRI2 (2 up, 0 down); PMID 35717490
- CDK1: ExTRI2; PMID 30008820
- CFTR: ExTRI2 (12 up, 1 down); PMID 12621035, 25178873, 12502786, 29467332, 24978189, 27471203, 31042404, 17502834 and 2 more
- CHI3L1: ExTRI2; PMID 36593854
- CLOCK: ExTRI2; PMID 20595783
- COL2A1: ExTRI2; PMID 36188601
- CRTC2: ExTRI2; PMID 34866401
- CTLA4: ExTRI2; PMID 23436577
- CXCL12: ExTRI2; PMID 31771535
- CXCL3: ExTRI2; PMID 24479486, 35844904
- CXCL8: ExTRI2 (4 up, 0 down); PMID 33622325, 24904980, 34725715, 8886427, 26327449
- CYP11B2: ExTRI2; PMID 31963151
- DDIT4: ExTRI2 (4 up, 0 down); PMID 24374096
- DLG4: ExTRI2; PMID 27838449
- DROSHA: ExTRI2; PMID 32146258
- DUSP1: ExTRI2 (4 up, 0 down); PMID 26581245, 22372570, 29257221
- EGFR: ExTRI2 (6 up, 0 down); PMID 25367979, 21954875, 27169346, 16495036
- EPO: ExTRI2; PMID 9491829, 9209250, 33646423
- ERBB2: ExTRI2; PMID 26692570
- ETV1: ExTRI2; PMID 36778918
- FCER2: ExTRI2 (8 up, 0 down); PMID 8094228, 1682274, 7686438, 1827752, 24140643
- FHL1: ExTRI2; PMID 14623810
- FOS: ExTRI2 (3 up, 1 down); PMID 25164990, 9600780, 7798940, 9754635
- FOXO1: ExTRI2 (2 up, 3 down); PMID 18325999, 35038382, 33540675
- GATA4: ExTRI2; PMID 28487987
- GCG: ExTRI2 (4 up, 0 down); PMID 1337737, 22013013, 3329090, 2894339
- GDF15: ExTRI2; PMID 36631664
- GGH: ExTRI2; PMID 18202135
- GJA1 (gap junction protein alpha 1): ExTRI2 (8 up, 0 down); PMID 25873300, 32506304, 35795095, 32578931, 32217769
- GJC1: ExTRI2; PMID 31821703
- GNAI1: ExTRI2; PMID 8265625, 35032834
- GRK2: ExTRI2 (4 up, 3 down); PMID 36188601, 23243208, 25545706, 22179058, 19620130, 23785004
- GRK3: ExTRI2 (5 up, 1 down); PMID 17255468, 15456839, 12642394, 15192083
- GSR: ExTRI2; PMID 35852683
- HAS2: ExTRI2 (3 up, 0 down); PMID 34455221
- HAVCR2: ExTRI2 (2 up, 0 down); PMID 33875568
- HCN2: ExTRI2; PMID 29054409
- HGF: ExTRI2 (2 up, 0 down); PMID 35811916
- HIF1A: ExTRI2 (6 up, 2 down); PMID 20193759, 26497365, 24265619, 28855859, 25872592, 29204110, 30233326, 28018974
- HK2: ExTRI2; PMID 24504055
- HMOX1: ExTRI2; PMID 19483313
- IDE: ExTRI2; PMID 20810904
- IGHE: ExTRI2 (5 up, 0 down); PMID 7913306, 7600375, 8588826, 24182991, 8777955, 8094228
- IGKV5-2: ExTRI2; PMID 24978189
- IL10: ExTRI2 (7 up, 0 down); PMID 30195028, 24214595, 27602066, 21953335, 9878881, 30933849
- IL18: ExTRI2 (5 up, 4 down); PMID 15178407, 15998544, 15145612
- IL18BP: ExTRI2; PMID 22004899
- IL1B: ExTRI2 (5 up, 0 down); PMID 26426856, 21035874, 20116105, 16996249, 20361987
- IL33: ExTRI2 (2 up, 0 down); PMID 21536121
- IL4: ExTRI2; PMID 9730867, 15347367, 21870426
- IL6: ExTRI2 (28 up, 3 down); PMID 24121404, 9688336, 32302067, 28114591, 33198112, 10469353, 10525314, 24479486 and 13 more
- INS: ExTRI2 (3 up, 0 down); PMID 22647787, 3030608, 19034036, 20738880, 8277227, 2412749, 15229461
- INSR (insulin receptor): ExTRI2; PMID 25138272
- JAG1: ExTRI2 (2 up, 0 down); PMID 25179535, 34988191
- JUN: ExTRI2; PMID 9754635
- KCNJ6: ExTRI2 (2 up, 0 down); PMID 11080620
- KCNQ5: ExTRI2; PMID 30061510
- KDM3A: ExTRI2 (2 up, 0 down); PMID 22820505
- KDR: ExTRI2 (4 up, 0 down); PMID 28512254, 25014757, 23286511
- KIT: ExTRI2; PMID 36778918
- LGALS3: ExTRI2 (2 up, 0 down); PMID 30932177, 35004876
- LIMK1: ExTRI2; PMID 35717490
- LPIN1: ExTRI2; PMID 18656451
- MACC1: ExTRI2; PMID 34288568
- MAP2K7: ExTRI2; PMID 35895125
- MAPK1: ExTRI2 (15 up, 4 down); PMID 22010988, 36289326, 36593854, 29257221, 26574555, 20353789, 12391272, 16352191 and 8 more
- MAPK14: ExTRI2 (7 up, 1 down); PMID 19047375, 12124364, 11018034, 27840124
- MAPK3: ExTRI2; PMID 9924018
- MAPT: ExTRI2; PMID 24626633, 34862271
- MIR132: ExTRI2; PMID 21329664
- MIR212: ExTRI2; PMID 21329664
- MTPN: ExTRI2; PMID 10499369
- MUC4: ExTRI2 (3 up, 0 down); PMID 23630346
- MUC5AC: ExTRI2 (5 up, 0 down); PMID 24905583, 31104300, 21780541
- MYC (MYC proto-oncogene, bHLH transcription factor): ExTRI2 (3 up, 0 down); PMID 26803058, 36289326
- NF2 (NF2, moesin-ezrin-radixin like (MERLIN) tumor suppressor): ExTRI2; PMID 35717490
- NFE2L2: ExTRI2; PMID 36188601
- NGF: ExTRI2 (11 up, 0 down); PMID 29249692, 36593854, 16632469, 14630341, 9740107, 37387350, 11146120, 10403429 and 2 more
- NOS3: ExTRI2 (7 up, 0 down); PMID 22652602, 27194135, 12617769, 16873402, 21385608, 22452704
- NPY: ExTRI2; PMID 30387222
- NPY4R: ExTRI2; PMID 29257221
- NR1D1: ExTRI2; PMID 18325999
- NR3C1: ExTRI2 (5 up, 0 down); PMID 9873044, 23747654, 22752520, 11266507
- NR4A3: ExTRI2 (2 up, 0 down); PMID 18325999
- NTSR1: ExTRI2; PMID 9349525
- OXTR: ExTRI2; PMID 10333543, 9584840
- PAGR1: ExTRI2; PMID 31407140
- PAK1: ExTRI2; PMID 35717490
- PDE2A: ExTRI2; PMID 23810893
- PDE4D: ExTRI2 (5 up, 1 down); PMID 27815373, 9685415, 28256297, 31960515
- PDGFRB: ExTRI2; PMID 11046132, 18719028
- PDK4: ExTRI2; PMID 18325999
- PDX1: ExTRI2; PMID 22315324
- PER1: ExTRI2 (4 up, 0 down); PMID 16147906, 17364588, 21524690
- PIK3CA: ExTRI2; PMID 34884613
- PINK1: ExTRI2; PMID 36208707
- PKD2L1: ExTRI2; PMID 29230552
- PLA2G1B: ExTRI2 (2 up, 0 down); PMID 15958573, 27977772
- PLA2G4A: ExTRI2 (3 up, 1 down); PMID 14573761, 27977772
- PLAU: ExTRI2; PMID 8217161
- PLCG1: ExTRI2; PMID 16495036
- PLXNA1: ExTRI2 (2 up, 0 down); PMID 35517411
- POU2AF1: ExTRI2 (3 up, 0 down); PMID 15024018
- POU2F2: ExTRI2; PMID 15024018
- PPARGC1A: ExTRI2 (9 up, 0 down); PMID 18325999, 37633515, 17446185, 36188601, 18511502, 26053857, 25927001, 21098736
- PRKACA: ExTRI2; PMID 21524690
- PRKCE (protein kinase C epsilon): ExTRI2 (2 up, 0 down); PMID 25672459
- PRL: ExTRI2 (2 up, 0 down); PMID 18202135, 8097944
- PTGS2: ExTRI2 (2 up, 0 down); PMID 15958573, 20424515, 16091148
- PTPA: ExTRI2 (3 up, 0 down); PMID 12697752
- RAB11A: ExTRI2; PMID 24190883, 21990357, 24950538
- RAB6A: ExTRI2; PMID 21990357, 24190883
- RAP1A: ExTRI2; PMID 10840035
- RAPGEF3: ExTRI2 (5 up, 0 down); PMID 30016400, 37315585, 28512254, 23266473
- REN (renin): ExTRI2; PMID 7804848, 20519561
- RGS2: ExTRI2 (3 up, 0 down); PMID 24163441, 30305828, 21291891
- RHOA: ExTRI2 (2 up, 1 down); PMID 26076973, 22500016, 36720358, 34997361
- RYR2: ExTRI2 (2 up, 1 down); PMID 19815510, 31821703, 36104752, 32832863, 12743001
- SAG: ExTRI2; PMID 23430246
- SCN5A: ExTRI2 (2 up, 0 down); PMID 31821703, 32217769
- SDC1: ExTRI2; PMID 36593854
- SELP: ExTRI2; PMID 17319684
- SHH (sonic hedgehog signaling molecule): ExTRI2; PMID 32894788, 36931034
- SLC12A1: ExTRI2 (3 up, 0 down); PMID 12225966
- SLC12A3: ExTRI2; PMID 33940111
- SLC2A1: ExTRI2; PMID 22399228
- SLC2A2: ExTRI2 (2 up, 0 down); PMID 22315324
- SLC5A1: ExTRI2; PMID 36699012
- SLC9A1: ExTRI2; PMID 8106440, 12890576
- SMAD4: ExTRI2; PMID 24938737
- SMN1: ExTRI2; PMID 29124224
- SMN2: ExTRI2; PMID 17932121
- SRC: ExTRI2; PMID 18719028
- SST: ExTRI2; PMID 24947582
- STAR: ExTRI2; PMID 31963151
- STAT3: ExTRI2 (2 up, 0 down); PMID 26628621, 36593854
- STAT6 (signal transducer and activator of transcription 6): ExTRI2; PMID 26605551
- SYN1: ExTRI2; PMID 27838449
- SYP: ExTRI2; PMID 27838449
- TAS2R14: ExTRI2 (2 up, 0 down); PMID 27342779
- TGFB1: ExTRI2; PMID 11720783
- TGFB3 (transforming growth factor beta 3): ExTRI2 (2 up, 0 down); PMID 26612065
- TGFBR1: ExTRI2; PMID 24938737
- TGM2: ExTRI2; PMID 24863408
- TNFRSF11B: ExTRI2; PMID 30387222, 25252876
- TNFSF11: ExTRI2 (4 up, 2 down); PMID 30387222, 21266510, 22815651, 15724149, 20813899, 25252876, 19059194
- TRPM7 (transient receptor potential cation channel subfamily M member 7): ExTRI2; PMID 32390858
- TXN: ExTRI2; PMID 30496734
- UCP1: ExTRI2 (5 up, 2 down); PMID 10409268, 10553609, 10757636, 37607030, 37034582, 19697348, 8734469, 31867674
- UCP2: ExTRI2 (2 up, 0 down); PMID 11311236, 14623810
- UCP3: ExTRI2 (2 up, 0 down); PMID 11311236
- ULK1 (unc-51 like autophagy activating kinase 1): ExTRI2; PMID 31524241
- UTRN: ExTRI2; PMID 36720358
- VDR: ExTRI2 (2 up, 0 down); PMID 20813899
- VEGFA: ExTRI2 (16 up, 2 down); PMID 28114591, 23286511, 32894788, 37502964, 21234673, 30303066, 20424515, 28300321 and 9 more
- WNT1: ExTRI2; PMID 32146258
- YAP1: ExTRI2 (2 up, 0 down); PMID 32246402, 33872989
- YBX1: ExTRI2; PMID 32973139

Repressed targets (89):
- CTBP1 (C-terminal binding protein 1): ExTRI2; PMID 15030175
- LEP (leptin): ExTRI2 (1 up, 1 down); PMID 35095883, 9002984, 10757636, 20738880
- HRH1 (histamine receptor H1): ExTRI2 (0 up, 6 down); PMID 18498711, 15107586
- FBXO32 (F-box protein 32): ExTRI2; PMID 19837877
- AKT2 (AKT serine/threonine kinase 2): ExTRI2 (1 up, 1 down); PMID 22452704, 26475619
- GNAS (GNAS complex locus): ExTRI2 (1 up, 2 down); PMID 8569731, 7616208, 8593748, 7516655
- PLN (phospholamban): ExTRI2 (1 up, 2 down); PMID 16849635, 12114321, 11604549, 24677713, 19213958
- IGF2 (insulin like growth factor 2): ExTRI2; PMID 17348863
- MFN1 (mitofusin 1): ExTRI2 (1 up, 1 down); PMID 33450889, 33762690
- ICAM1 (intercellular adhesion molecule 1): ExTRI2 (4 up, 10 down); PMID 12538816, 11449988, 14742996, 24479486, 15458278, 9734347, 20940011, 24303127 and 1 more
- IFNA1 (interferon alpha 1): ExTRI2; PMID 23724117
- SPRY2 (sprouty RTK signaling antagonist 2): ExTRI2; PMID 18508928
- CD80 (CD80 molecule): ExTRI2; PMID 14742996, 23029049
- KCNMA1 (potassium calcium-activated channel subfamily M alpha 1): ExTRI2; PMID 23207578
- PDE4A (phosphodiesterase 4A): ExTRI2 (1 up, 2 down); PMID 12111350, 18359889, 19666775
- MMP7 (matrix metallopeptidase 7): ExTRI2 (1 up, 1 down); PMID 20939893
- VCAM1 (vascular cell adhesion molecule 1): ExTRI2; PMID 27364164, 24479486, 30920389
- IL1RN (interleukin 1 receptor antagonist): ExTRI2 (1 up, 2 down); PMID 20361987, 21035874
- AVP (arginine vasopressin): ExTRI2; PMID 1469631
- FGF2 (fibroblast growth factor 2): ExTRI2; PMID 36897151
- MIR27A (microRNA 27a): ExTRI2 (0 up, 2 down); PMID 25873300
- IGF1 (insulin like growth factor 1): ExTRI2; PMID 17348863
- PPARG (peroxisome proliferator activated receptor gamma): ExTRI2 (2 up, 1 down); PMID 32138468, 22315324, 16772725
- ADRB1 (adrenoceptor beta 1): ExTRI2 (0 up, 2 down); PMID 26628621, 34750352, 27354517, 11858844
- RXFP1 (relaxin family peptide receptor 1): ExTRI2; PMID 24852484
- ITGB2 (integrin subunit beta 2): ExTRI2 (1 up, 2 down); PMID 7509842, 26321956, 7686438, 25561369
- MMP9 (matrix metallopeptidase 9): ExTRI2 (1 up, 2 down); PMID 36593854, 26896238, 20424515
- CASP9 (caspase 9): ExTRI2; PMID 30008820
- GFAP (glial fibrillary acidic protein): ExTRI2; PMID 17348863
- ACTA1 (actin alpha 1, skeletal muscle): ExTRI2 (1 up, 1 down); PMID 31161623, 29107793
- CIITA (class II major histocompatibility complex transactivator): ExTRI2; PMID 20178822
- POSTN (periostin): ExTRI2; PMID 17846318
- SOCS3 (suppressor of cytokine signaling 3): ExTRI2 (1 up, 1 down); PMID 24966659, 20193756
- IL3 (interleukin 3): ExTRI2 (0 up, 4 down); PMID 9730867
- IFNG (interferon gamma): ExTRI2 (2 up, 11 down); PMID 34086056, 9730867, 29658580, 35054851, 24886966, 33117402, 14742996
- IL17A (interleukin 17A): ExTRI2 (1 up, 1 down); PMID 35054851
- HSPA1A (heat shock protein family A (Hsp70) member 1A): ExTRI2; PMID 19095863
- NPPA (natriuretic peptide A): ExTRI2 (2 up, 2 down); PMID 10799529, 20609369
- TP53 (tumor protein p53): ExTRI2; PMID 23287463, 28498637
- WNK4 (WNK lysine deficient protein kinase 4): ExTRI2 (0 up, 2 down); PMID 21499270, 22713140
- SIRT1 (sirtuin 1): ExTRI2 (3 up, 2 down); PMID 20193759, 28498637, 24265619, 34836959
- CXCR4 (C-X-C motif chemokine receptor 4): ExTRI2; PMID 25912576, 20729750
- CD40 (CD40 molecule): ExTRI2 (3 up, 7 down); PMID 19947915, 14742996, 15458278, 15145612
- CREB1 (cAMP responsive element binding protein 1): ExTRI2 (2 up, 2 down); PMID 29658580, 28848401, 20958287, 25164990
- BFAR (bifunctional apoptosis regulator): ExTRI2; PMID 25460042
- CCL11 (C-C motif chemokine ligand 11): ExTRI2 (1 up, 3 down); PMID 31104300, 20003162, 15972682
- CREM (cAMP responsive element modulator): ExTRI2; PMID 31533035
- POMC (proopiomelanocortin): ExTRI2; PMID 19088492
- RUNX2 (RUNX family transcription factor 2): ExTRI2; PMID 17846318
- HLA-C (major histocompatibility complex, class I, C): ExTRI2; PMID 30834155
- IL27 (interleukin 27): ExTRI2 (0 up, 2 down); PMID 28835457
- ITGAX (integrin subunit alpha X): ExTRI2; PMID 7509842, 29445008
- CD40LG (CD40 ligand): ExTRI2; PMID 14742996, 15145612
- PRKD1 (protein kinase D1): ExTRI2 (2 up, 1 down); PMID 24643961
- HSPG2 (heparan sulfate proteoglycan 2): ExTRI2; PMID 37333278
- BAX (BCL2 associated X, apoptosis regulator): ExTRI2 (1 up, 1 down); PMID 10338295, 16983203
- TNF (tumor necrosis factor): ExTRI2 (4 up, 22 down); PMID 11675405, 11096136, 16938291, 16790355, 12608646, 26132918, 25138272, 9688336 and 17 more
- SLC2A4 (solute carrier family 2 member 4): ExTRI2 (1 up, 2 down); PMID 26652903, 33116735
- DUX4 (double homeobox 4): ExTRI2 (0 up, 2 down); PMID 31189728, 28870238
- NOS2 (nitric oxide synthase 2): ExTRI2 (2 up, 4 down); PMID 18474227, 12829186, 12458038, 12754108, 18194271
- SOX6 (SRY-box transcription factor 6): ExTRI2 (0 up, 2 down); PMID 21177286
- SNCA (synuclein alpha): ExTRI2 (0 up, 6 down); PMID 28860381, 30106035, 32497457, 29052536, 35610264
- PENK (proenkephalin): ExTRI2; PMID 8897441
- EDN1 (endothelin 1): ExTRI2; PMID 22796455
- MAPK8 (mitogen-activated protein kinase 8): ExTRI2; PMID 27840124
- ADRA2A (adrenoceptor alpha 2A): ExTRI2 (0 up, 3 down); PMID 12642394, 18096057
- RAF1 (Raf-1 proto-oncogene, serine/threonine kinase): ExTRI2; PMID 10840035
- FFAR3 (free fatty acid receptor 3): ExTRI2; PMID 9627326
- UGT2B17 (UDP glucuronosyltransferase family 2 member B17): ExTRI2; PMID 26646591
- MTOR (mechanistic target of rapamycin kinase): ExTRI2; PMID 29445008
- KCNN4 (potassium calcium-activated channel subfamily N member 4): ExTRI2 (0 up, 2 down); PMID 15817638, 17474152, 18792407
- ITGAM (integrin subunit alpha M): ExTRI2; PMID 7509842, 26321956
- EPX (eosinophil peroxidase): ExTRI2; PMID 8301549
- AKIRIN1 (akirin 1): ExTRI2; PMID 24938737
- GZMB (granzyme B): ExTRI2 (0 up, 2 down); PMID 29658580
- CSF2 (colony stimulating factor 2): ExTRI2 (1 up, 5 down); PMID 31104300, 9730867, 31533035
- UGT2B15 (UDP glucuronosyltransferase family 2 member B15): ExTRI2; PMID 26646591
- FOXP3 (forkhead box P3): ExTRI2; PMID 24440144
- CCL5 (C-C motif chemokine ligand 5): ExTRI2 (1 up, 1 down); PMID 20652827, 21320165
- ADRA2B (adrenoceptor alpha 2B): ExTRI2; PMID 15192083
- ALPP (alkaline phosphatase, placental): ExTRI2; PMID 17846318
- NUP62 (nucleoporin 62): ExTRI2; PMID 36208707
- IL12B (interleukin 12B): ExTRI2 (0 up, 7 down); PMID 15998544, 14742996, 9294119, 30959745, 15145612, 18641310
- IL2 (interleukin 2): ExTRI2 (0 up, 3 down); PMID 24214595, 23436577, 11120594
- CSN2 (casein beta): ExTRI2; PMID 31150047
- CXCL10 (C-X-C motif chemokine ligand 10): ExTRI2 (0 up, 3 down); PMID 22914602, 20652827, 21320165
- ZHX2 (zinc fingers and homeoboxes 2): ExTRI2; PMID 10840035
- CA2 (carbonic anhydrase 2): ExTRI2; PMID 30987657
- BRAF (B-Raf proto-oncogene, serine/threonine kinase): ExTRI2; PMID 10840035

Targets with no sign in the literature, given a positive sign by the database's default rules (50):
- ADCY5 (adenylate cyclase 5): ExTRI2; PMID 32096320
- ADCY6 (adenylate cyclase 6): ExTRI2; PMID 15381636
- ADCY9 (adenylate cyclase 9): ExTRI2; PMID 15879435
- ADORA2B (adenosine A2b receptor): ExTRI2; PMID 19757091
- ADRA1B (adrenoceptor alpha 1B): ExTRI2; PMID 9106618
- AGFG1 (ArfGAP with FG repeats 1): ExTRI2; PMID 21990357
- AQP1 (aquaporin 1 (Colton blood group)): ExTRI2; PMID 24088990
- AQP5 (aquaporin 5): ExTRI2; PMID 24088990
- ARRB2 (arrestin beta 2): ExTRI2; PMID 29073113
- ASAP1 (ArfGAP with SH3 domain, ankyrin repeat and PH domain 1): ExTRI2; PMID 25031432
- CD274 (CD274 molecule): ExTRI2; PMID 23029049
- CD79A (CD79a molecule): ExTRI2; PMID 7600375
- CDH6 (cadherin 6): ExTRI2; PMID 15034005
- CRP (C-reactive protein): ExTRI2; PMID 17211240
- CTTN (cortactin): ExTRI2; PMID 25077552
- DOK7 (docking protein 7): ExTRI2; PMID 29865088
- ERG (ETS transcription factor ERG): ExTRI2; PMID 32173522
- FDPS (farnesyl diphosphate synthase): ExTRI2; PMID 22278941
- G6PD (glucose-6-phosphate dehydrogenase): ExTRI2; PMID 12579892
- GATA3 (GATA binding protein 3): ExTRI2; PMID 21870426
- GDNF (glial cell derived neurotrophic factor): ExTRI2; PMID 34408322
- GRM2 (glutamate metabotropic receptor 2): ExTRI2; PMID 21470207
- GSK3B (glycogen synthase kinase 3 beta): ExTRI2; PMID 36208707
- HAS1 (hyaluronan synthase 1): ExTRI2; PMID 34455221
- HCN4 (hyperpolarization activated cyclic nucleotide gated potassium channel 4): ExTRI2; PMID 22613709
- HTR2A (5-hydroxytryptamine receptor 2A): ExTRI2; PMID 26327576
- IDO1 (indoleamine 2,3-dioxygenase 1): ExTRI2; PMID 23029049
- IGLV2-8 (immunoglobulin lambda variable 2-8): ExTRI2; PMID 11441182
- IL13 (interleukin 13): ExTRI2; PMID 15347367
- IL5 (interleukin 5): ExTRI2; PMID 15347367
- KCNH2 (potassium voltage-gated channel subfamily H member 2): ExTRI2; PMID 32173522
- KCNQ1 (potassium voltage-gated channel subfamily Q member 1): ExTRI2; PMID 29410121
- KIAA1755 (KIAA1755): ExTRI2; PMID 29208472, 28754379
- LDLR (low density lipoprotein receptor): ExTRI2; PMID 2575177
- LMBRD2 (LMBR1 domain containing 2): ExTRI2; PMID 34150746
- MMP13 (matrix metallopeptidase 13): ExTRI2; PMID 26327449
- MMP2 (matrix metallopeptidase 2): ExTRI2; PMID 20424515
- MYH6 (myosin heavy chain 6): ExTRI2; PMID 10066919
- NCAM1 (neural cell adhesion molecule 1): ExTRI2; PMID 15034005
- NFKBIA (NFKB inhibitor alpha): ExTRI2; PMID 23896303
- NTF3 (neurotrophin 3): ExTRI2; PMID 20599496
- PACSIN2 (protein kinase C and casein kinase substrate in neurons 2): ExTRI2; PMID 25031432
- POTEF (POTE ankyrin domain family member F): ExTRI2; PMID 7616208
- RAB8A (RAB8A, member RAS oncogene family): ExTRI2; PMID 21990357, 24190883
- S100A11 (S100 calcium binding protein A11): ExTRI2; PMID 16648270
- SELL (selectin L): ExTRI2; PMID 10344463
- SLC9A3 (solute carrier family 9 member A3): ExTRI2; PMID 9560162
- SNX9 (sorting nexin 9): ExTRI2; PMID 25031432
- SUCLG1 (succinate-CoA ligase GDP/ADP-forming subunit alpha): ExTRI2; PMID 11897997, 32786510
- VASP (vasodilator stimulated phosphoprotein): ExTRI2; PMID 22210825
